NFKB inflammatory signaling pathway
Suppression of Proinflammatory Cytokines and Mediators in LPS-Induced RAW 264.7 Macrophages by Stem Extract of Alternanthera sessilis via the Inhibition of the NF-κB Pathway. Katyakyini Muniandy, et al. J Immunol Res. 2018;2018:3430684. PMC6093060, Figure 7

Image above shows the NF-κB inflammatory signaling pathway. The stem extract of A. sessilis has inhibited the phosphorylation, ubiquitination, and degradation of the inhibitory protein, IκBα complex. Hence, the NF-κB subunit p65 stayed intact with the inhibitory protein, stopping the cytoplasm-residing NF-κB subunit p65 from being translocated to the nucleus to activate the proinflammatory gene expression.

Possible Homo sapiens genes, matched automatically to the figure's text: TLR4, MYD88, IL16
